Gas7 (MGI:MGI:1202388)
Organism: Mus musculus
Type: Gene Ontology causal activity model

Annotated activities:
- Gas7 has actin filament binding [direct assay: PMID 11795944]
- Gas7 acts causally upstream of or within regulation of cell shape [direct assay: PMID 11795944]
- Gas7 acts causally upstream of or within actin filament polymerization [direct assay: PMID 11795944]
- Gas7 acts causally upstream of or within neuron differentiation [direct assay: PMID 15725398]
- Gas7 acts causally upstream of or within actin filament bundle assembly [direct assay: PMID 11795944]
- Gas7 acts causally upstream of or within neuron projection morphogenesis (occurs in Purkinje cell; occurs in cerebellum) [mutant phenotype: PMID 9736752]
Other statements:
- Gas7 (located in actin filament) [direct assay: PMID 11795944]
- Gas7 (located in ruffle) [direct assay: PMID 11795944]